glycerophosphatidyl-D-myo-inositol (cpd16805) in ModelSEED biochemistry

Formed in:
- glycerophosphatidyl-D-myo-inositol [outside] <=> glycerophosphatidyl-D-myo-inositol [inside] (rxn12980)